Organism: Clostridium novyi NT
Source: RegPrecise 3
Regulator type: RNA regulatory element
Size: 3 genes in 2 operons
Method: comparative genomics reconstruction; positions are relative to the first gene's start codon

Regulated operons:
- alaS. Element: ATATTAGGCGATGAT... at -254 (score 91.4). Genes: alaS (NT01CX_2280): Alanyl-tRNA synthetase (EC 6.1.1.7).
- alaR-alaT. Element: AAAAGATTGTGATAA... at -312 (score 111.2). Genes: alaR (NT01CX_1456): Transcriptional regulator, AsnC family; alaT (NT01CX_1457): aminotransferase, class I/II.

Regulon: T-box(Ala) regulon
Biological process: Amino acid metabolism
Effector: Ala-tRNA
Regulator family: RF00230
Regulog: T-box(Ala) - Clostridiaceae
